tolfenamic acid
Canis lupus familiaris, Comparative Toxicogenomics Database, MeSH C009500

Tolfenamic acid results in decreased expression of mRNA:
- PTGS2 (PMID 15198222)
